# Status Migrainosus
Organism: Homo sapiens
Source: DisGeNet, disease

Members (9):
1. CALCA, ESR1, FHL5, HTR2A, LRP1, PRDM16, SUGCT, TGFBR2, TRPM8